Text mining of the figure suggests these Homo sapiens genes: FADD, JAK1, JAK2, STAT1, MLKL, SOD2

Caption: Schematic of interferon (IFN)-γ-activated pronecrotic and prosurvival signaling pathways. IFN-γ utilizes classical Jak/STAT signaling downstream of the IFN-γ receptor (IFNGR) to induce expression of pronecrotic genes (such as those encoding RIP1, PKR, and MLKL proteins) and activate R1P1/RIP3 kinase-dependent necrosis. The IFN-γ-induced necrotic pathway is held in check by the adaptor protein FADD, and can be inhibited by the RIP1 kinase blocker Necrostatin-1. In parallel, IFN-γ also activates NF-κB via canonical IκB kinases (IKK)-β-dependent signaling to induce expression of prosurvival genes such as sod2. As NF-κB target genes protect against IFN-γ-activated necrosis, disabling NF-κB signaling (by bortezomib, for example) sensitizes cells to IFN-γ-induced necrotic death that proceeds via accumulation of mitochondrial reactive oxygen species (ROS).
Paper: Interferon-γ-Induced Necrosis: An Antitumor Biotherapeutic Perspective. Siddharth Balachandran, et al. J Interferon Cytokine Res. 2013 Apr;33(4):171-180. PMC3624769, FIG. 1
Pathway figure: Interferon (IFN)-Gamma-activated pronecrotic and prosurvival signaling pathways
